# pyridoxamine-5'-phosphate phosphohydrolase
KEGG reaction R02494

## Equation
Pyridoxamine + Orthophosphate <=> Pyridoxamine phosphate + H2O

## Compounds
* H2O (C00001, H2O)
* Orthophosphate (C00009, H3PO4)
* Pyridoxamine (C00534, C8H12N2O2)
* Pyridoxamine phosphate (C00647, C8H13N2O5P)

## Substrate-product pairs
* Pyridoxamine / Pyridoxamine phosphate (RC00017)

## Pathways
* Vitamin B6 metabolism (map00750)
* Metabolic pathways (map01100)

## Enzymes
* pyridoxal phosphatase (EC 3.1.3.74)

## Orthologs
* pyridoxal phosphatase (PDXP, K07758): human PDXP
* pyridoxal phosphate phosphatase PHOSPHO2 (PHOSPHO2, K13248): human PHOSPHO2; Arabidopsis PEPC1, PS2, AT4G29530

## Cross-references
* RHEA: 25138
